MNXR166832: reaction in the MetaNetX namespace

Reaction: 3-phenylpyruvate + tetrahydrotyrosine = L-phenylalanine + tetrahydro-4-hydroxyphenylpyruvate
Mass and charge balanced.
Compounds:
- 3-phenylpyruvate (MNXM730221; chebi:18005), C9H7O3, charge -1, SMILES O=C([O-])C(=O)CC1=CC=CC=C1
- tetrahydrotyrosine (MNXM97272; chebi:64791), C9H15NO3, charge 0, SMILES [NH3+]C(CC1C=CC(O)CC1)C(=O)[O-]
- L-phenylalanine (MNXM741664; chebi:58095), C9H11NO2, charge 0, SMILES [NH3+][C@@H](CC1=CC=CC=C1)C(=O)[O-]
- tetrahydro-4-hydroxyphenylpyruvate (MNXM97118; chebi:64790), C9H11O4, charge -1, SMILES O=C([O-])C(=O)CC1C=CC(O)CC1

The same reaction in each source database:
- Rhea 33131: tetrahydro-4-hydroxyphenylpyruvate + L-phenylalanine = tetrahydrotyrosine + 3-phenylpyruvate
